SynGO synapse annotation of Cacng8
GO-CAM causal activity model. Organism: Rattus norvegicus.
Rationale: TARP γ-8 is an integral membrane protein found in the postsynaptic density membrane. Fig. 6A: "TARPs colocalize with AMPARs at excitatory synapses." Subcellular fractionation and western blot analysis showed TARP γ-8 is enriched in synaptosomes and is resistant to extraction from synaptic membranes with Triton X-100 (PSDI-II fractions), indicating a strong association with the PSD. 'integral component of postsynaptic density membrane (GO:0099061)' is based on (1) the transmembrane topology of the TARP γ-8 and (2) the known interaction with AMPARs (plasma membrane proteins) at the PSD. Experimental description: From text: "To determine the cellular distribution of the TARPs, we performed in situ hybridization on sagittal and coronal sections of adult rat brain with 35S-labeled antisense probes, which revealed.." "...We also explored the developmental course of TARP expression during rat ontogeny. Western blotting of brain cerebral cortex homogenates shows that.."
Gene products: Cacng8

Annotated activities:
1. activity of Cacng8 [cell fractionation, immunodetection assay, qualitative western immunoblotting: PMID 12771129]
   occurs in: postsynaptic density membrane (part of glutamatergic synapse (part of cerebral cortex)) [PMID 12771129]